MNXR165204: reaction in the MetaNetX namespace

Reaction: a holo acp domain within a [polyketide synthase] (MNXM3339) + (E)-4-hydroxy-6-(styryl)pyran-2-one (MNXM819574) = (6E)-3,5-dioxo-7-phenylhept-6-enoyl-[styrylpyrone synthase] (MNXM744047)
Mass and charge balanced.
Compounds:
- a holo acp domain within a [polyketide synthase] (MNXM3339; metacycM:Polyketide-ACP-Proteins), C14H25N3O8PS*2, charge -1, SMILES [*]N[C@@H](COP(=O)([O-])OCC(C)(C)[C@@H](O)C(=O)NCCC(=O)NCCS)C([*])=O
- (E)-4-hydroxy-6-(styryl)pyran-2-one (MNXM819574; metacycM:CPD-22601), C13H10O3, charge 0, SMILES O=C1C=C(O)C=C(/C=C/C2=CC=CC=C2)O1
- (6E)-3,5-dioxo-7-phenylhept-6-enoyl-[styrylpyrone synthase] (MNXM744047; metacycM:Styryl-Pyrone-1-3Ketide), C27H35N3O11PS*2, charge -1, SMILES [*]N[C@@H](COP(=O)([O-])OCC(C)(C)[C@@H](O)C(=O)NCCC(=O)NCCSC(=O)CC(=O)CC(=O)/C=C/C1=CC=CC=C1)C([*])=O

The same reaction in each source database:
- MetaCyc RXN-20999: (6E)-3,5-dioxo-7-phenylhept-6-enoyl-[styrylpyrone synthase] => (E)-4-hydroxy-6-(styryl)pyran-2-one + a holo acp domain within a [polyketide synthase]
